Curated chemical-gene interactions, Comparative Toxicogenomics Database
Organism: Homo sapiens

The compound results in decreased expression of protein:
- CCL2, CCL3, CCL4, CCL5, CXCL8, VEGFA (PMID 20116850)
- MAPT (PMID 16930453)

The compound results in increased expression of mRNA:
- ATF3, HMOX1, MT1M, MT2A (PMID 32661532)

The compound results in decreased expression of protein modified form:
- IL6R (PMID 20116850)

Interactions in context:
- MTF1 protein affects the reaction [the compound results in increased expression of ATF3 mRNA] (PMID 32661532)
- MTF1 protein affects the reaction [the compound results in increased expression of MT1M mRNA] (PMID 32661532)

Effects on cell and tissue processes:
- the compound affects cellular zinc ion homeostasis, in MCF-7 Cells (PMID 32661532)

Compound: alexidine (MeSH C001570)
